A compound

[Properties]
- Formula: C21H24FN3O4
- Exact mass: 401.1751
- Mol weight: 401.43

[Pathways]
- ABC transporters (map02010)

The compound described above: Moxifloxacin
KEGG compound C07663

[Comment]
- Same as: D08237

[Cross-references]
- CAS: 151096-09-2
- PubChem: 9865
- ChEBI: 63611
- J-GLOBAL: J1.495.215B
